CD8A-LCK complex
Homo sapiens, CORUM

The authors found that newly synthesized p56lck binds rapidly to CD8-alpha throughout the exocytic pathway and about 50% of complexed p56lck reaches the cell surface.

Functions: plasma membrane; immune response; cell surface receptor protein tyrosine kinase signaling pathway
Purification: coimmunoprecipitation
Reference: PMID 11034334

Subunits (2):
- LCK (LCK proto-oncogene, Src family tyrosine kinase): Tyrosine-protein kinase Lck
- CD8A (CD8 subunit alpha): T-cell surface glycoprotein CD8 alpha chain
